Pathway figure: Micro- and Nanoplastics and Functional Nutrients in Human Health: Epigenetic Mechanisms and Cellular Resilience Signaling in Brain Insulin Resistance and the Risk of Alzheimer’s Disease
Paper: Micro- and Nanoplastics and Functional Nutrients in Human Health: Epigenetic Mechanisms and Cellular Resilience Signaling in Brain Insulin Resistance and the Risk of Alzheimer’s Disease. Cinzia Lombardo, et al. Int J Mol Sci. 2026 Jan;27(1). PMC12785368, F2
Candidate Homo sapiens genes, from OCR of the figure and alias matching: IRS1, MAPK1, MAPK3, MAPK11, MAPK12, MAPK13, MAPK14, MAPK8, MAPK9, MAPK10, AKT1, AKT2, AKT3, MAPT, GSK3A, GSK3B, NFKB1, TNF, IL1A, IL1B

Caption: Molecular pathways at the neuronal level involved in the development of AD that inhibit insulin signaling by blocking the insulin receptor substrate and the PI3K/AKT cascade
